Picalm: innate immunity interactions
Curated in InnateDB. Organism: Mus musculus.

Eed physically associates with Picalm (physical association). coimmunoprecipitation, stem cell, embryo, PMID 24457600